# NAD-dependent deacetylase HST2 (HST2, YPL015C, UniProt P53686); also called Homologous to SIR2 protein 2

Organism: Saccharomyces cerevisiae S288C
EC: 2.3.1.286
Location: Nucleus (Potential)
General function: Transcription
Specific function: NAD-dependent histone deacetylase, which could function in telomeric silencing, cell cycle progression and chromosome stability

## Reactions
NAD + water <=> hydron + Niacinamide + Adenosine diphosphate ribose

## Gene Ontology
Function: catalytic activity; NAD binding; hydrolase activity, acting on carbon-nitrogen (but not peptide) bonds; hydrolase activity, acting on carbon-nitrogen (but not peptide) bonds, in linear amides; nucleotide binding; NAD or NADH binding; hydrolase activity; binding; ion binding; cation binding; metal ion binding; transition metal ion binding; zinc ion binding
Process: chromatin silencing; macromolecule modification; macromolecule metabolic process; protein modification process; post-translational protein modification; protein amino acid deacetylation; biological regulation; metabolic process; regulation of biological process; regulation of metabolic process; regulation of macromolecule metabolic process; regulation of gene expression; regulation of transcription; cellular process; gene silencing

## References
PMID 7498786, PMID 9169875, PMID 17322287, PMID 14562106, PMID 18407956, PMID 14502267, PMID 15150415